Inhibition, HMG-CoA reductase leads to Decreased, mevalonate
Key event relationship 804, AOP-Wiki
Upstream event: Inhibition, HMG-CoA reductase
Downstream event: Decreased, mevalonate

Part of:
- HMG-CoA reductase inhibition leading to decreased fertility (AOP 124)